Pathway: lipoprotein biosynthesis (diacylglyceryl transfer)
Organism: Listeria monocytogenes serotype 4a (strain HCC23)

Class: Protein modification

Member: Phosphatidylglycerol--prolipoprotein diacylglyceryl transferase, gene lgt (LMHCC_0118), UniProt B8DBM9, EC 2.5.1.145
  L-cysteinyl-[prolipoprotein] + a 1,2-diacyl-sn-glycero-3-phospho-(1'-sn-glycerol) = an S-1,2-diacyl-sn-glyceryl-L-cysteinyl-[prolipoprotein] + sn-glycerol 1-phosphate + H(+) [RHEA:56712]
  Location: Cell membrane; Multi-pass membrane protein
  Function: Catalyzes the transfer of the diacylglyceryl group from phosphatidylglycerol to the sulfhydryl group of the N-terminal cysteine of a prolipoprotein, the first step in the formation of mature lipoproteins.
  Evidence for the pathway: by sequence model
